MNXR118397: phenylalanine 4-monooxygenase

Reaction: 4a-hydroxy-N10-formyltetrahydrofolate + L-tyrosine = O2 + L-phenylalanine + an N10-formyltetrahydrofolate
Not balanced or not checked.
EC numbers: 1.14.16.1 (phenylalanine 4-monooxygenase)

The same reaction in each source database:
- MetaCyc RXN-13907: L-phenylalanine + an N10-formyltetrahydrofolate + dioxygen => 4a-hydroxy-N10-formyltetrahydrofolate + L-tyrosine
